Causal activity model. Organism: Mus musculus.

1. carbamoyl-phosphate synthase (glutamine-hydrolyzing) activity, enabled by Cad [direct assay, mutant phenotype: PMID 33771897, PMID 5125237]
   part of: 'de novo' UMP biosynthetic process [PMID 25678555, PMID 33771897]
   provides input for step 2 (Cad aspartate carbamoyltransferase activity) [direct assay: PMID 5125237]
2. aspartate carbamoyltransferase activity, enabled by Cad [direct assay: PMID 5125237]
   part of: 'de novo' UMP biosynthetic process [PMID 25678555, PMID 33771897]
   provides input for step 3 (Cad dihydroorotase activity) [direct assay, mutant phenotype: PMID 33771897, PMID 5125237]
3. dihydroorotase activity, enabled by Cad [mutant phenotype: PMID 33771897]
   part of: 'de novo' UMP biosynthetic process [PMID 25678555, PMID 33771897]
   provides input for step 4 (Dhodh dihydroorotate dehydrogenase activity) [mutant phenotype: PMID 20413687, PMID 33771897]
4. dihydroorotate dehydrogenase activity, enabled by Dhodh [mutant phenotype: PMID 20413687, PMID 6249586]
   part of: 'de novo' UMP biosynthetic process [PMID 30449682, PMID 6249586]
   provides input for step 5 (Umps orotate phosphoribosyltransferase activity) [mutant phenotype: PMID 30449682, PMID 6249586]
5. orotate phosphoribosyltransferase activity, enabled by Umps [direct assay: PMID 965379]
   part of: 'de novo' UMP biosynthetic process [PMID 6154574]
   provides input for step 6 (Umps orotidine-5'-phosphate decarboxylase activity) [direct assay: PMID 2419341, PMID 3308878, PMID 3839509, PMID 965379]
6. orotidine-5'-phosphate decarboxylase activity, enabled by Umps [direct assay: PMID 2419341, PMID 3308878, PMID 965379]
   part of: 'de novo' UMP biosynthetic process [PMID 2419341]

Gene products: Cad, Dhodh, Umps

Model: 'de novo' UMP biosynthetic process (Mouse)
Sourced from: gomodel:R-HSA-500753